Regulator: DPYSL2
Type: protein
Organism: Homo sapiens
Identifier: Q16555
Protein name: Dihydropyrimidinase-related protein 2

Targets:
- DPYSL2 up-regulates Microtubule_polimerization (phenotype) (indirect). PMID 25040932
- DPYSL2 up-regulates Neurite_outgrowth (phenotype) (indirect). PMID 25040932